SNRNP40: pathway-derived functional interactions
Reactome functional interaction network. Organism: Homo sapiens.

SNRNP40 acts on [catalysis, same complex, shared input] ACIN1, AQR, BCAS2, BUD13, BUD31, C9ORF78, CACTIN, CASC3, CCDC12, CDC5L, CRNKL1, CTNNBL1, CWC15, CWC22, CWC25, CWC27, CWF19L2, DDX41, DHX16, DHX35, DHX38, DHX8, EIF4A3, FAM32A, FAM50A, GCFC2, GPATCH1, GPKOW, HSPA8, ISY1, LENG1, MAGOH, MAGOHB, MFAP1, NKAP, NSRP1, PLRG1, PNN, PPIE, PPIG, PPIL1, PPIL2, PPIL3, PPIL4, PPWD1, PRCC, PRKRIP1, PRPF18, PRPF19, PRPF38A, RBM22, RBM8A, RBMX2, RNF113A, RNPS1, SAP18, SDE2, SLU7, SNIP1, SNW1, STEEP1, SYF2, TFIP11, UBL5, UPF3B, WBP4, WDR70, XAB2, YJU2, ZMAT2, ZNF830.
SNRNP40 acts on and is acted on by [catalysis, same complex, shared input] DHX15, PQBP1, WBP11.
SNRNP40 is functionally linked, without direction, to [same complex, shared input] ALYREF, CCAR1, CDC40, CHERP, DDX39B, DDX42, DDX46, DDX5, DHX9, DNAJC8, FUS, GTF2F1, GTF2F2, HNRNPA1, HNRNPA2B1, HNRNPA3, HNRNPC, HNRNPD, HNRNPF, HNRNPH1, HNRNPH2, HNRNPK, HNRNPL, HNRNPM, HNRNPR, HNRNPU, IK, MTREX, NCBP1, NCBP2, PCBP1, PCBP2, PDCD7, PHF5A, POLR2A, POLR2B, POLR2C, POLR2D, POLR2E, POLR2F, POLR2G, POLR2H, POLR2I, POLR2J, POLR2K, POLR2L, PRP4K, PRPF3, PRPF40A, PTBP1, PUF60, RBM10, RBM17, RBM25, RBM39, RBM5, RBMX, RNPC3, SF3A1, SF3A2, SF3A3, SF3B1, SF3B2, SF3B3, SF3B4, SF3B5, SF3B6, SMNDC1, SMU1, SNRNP25, SNRNP35, SNRNP48, SNRNP70, SNRPA, SNRPA1, SNRPB, SNRPB2, SNRPC, SNRPD1, SNRPD2, SNRPD3, SNRPE, SNRPF, SNRPG, SNRPN, SRRM1, SRRM2, SRRT, SRSF1, SRSF10, SRSF11, SRSF12, SRSF2, SRSF3, SRSF4, SRSF5, SRSF6, SRSF7, SRSF8, SRSF9, SUGP1, TCERG1, TRA2B, U2AF1, U2AF1L4, U2AF2, U2SURP, YBX1, ZCRB1, ZMAT5, ZRSR2.
SNRNP40 is functionally linked, without direction, to [same complex] CD2BP2, CLP1, CPSF1, CPSF2, CPSF3, CPSF4, CPSF6, CPSF7, CSTF1, CSTF2, CSTF2T, CSTF3, DDX23, EFTUD2, ELAVL1, ELAVL2, FIP1L1, HNRNPA0, HNRNPUL1, LSM2, LSM3, LSM4, LSM5, LSM6, LSM7, LSM8, NUDT21, PABPN1, PAPOLA, PCF11, PPIH, PRPF31, PRPF4, PRPF6, PRPF8, RBM42, SART1, SNRNP200, SNRNP27, SNU13, SYMPK, TXNL4A, USP39, WDR33.
SNRNP40 is functionally linked, without direction, to [shared input] HTATSF1, PPP1R8.